Organism: Saccharolobus islandicus (strain M.16.27) (Sulfolobus islandicus)

Sub-pathway: cob(II)yrinate a,c-diamide from sirohydrochlorin (anaerobic route)
Step 1 of 10: Sirohydrochlorin cobaltochelatase, gene cbiX (M1627_1810), UniProt C3MZ53, EC 4.99.1.3
  Co-sirohydrochlorin + 2 H(+) = sirohydrochlorin + Co(2+) [RHEA:15893]
  Function: Catalyzes the insertion of Co(2+) into sirohydrochlorin as part of the anaerobic pathway to cobalamin biosynthesis.
  Evidence for the pathway: by sequence model
Step 6 of 10: Cobalt-precorrin-5B C(1)-methyltransferase, gene cbiD (M1627_0111), UniProt C3N0H9, EC 2.1.1.195
  Co-precorrin-5B + S-adenosyl-L-methionine = Co-precorrin-6A + S-adenosyl-L-homocysteine [RHEA:26285]
  Evidence for the pathway: by sequence model
Step 8 of 10: Probable cobalt-precorrin-6B C(15)-methyltransferase (decarboxylating), gene cbiT (M1627_0110), UniProt C3N0H8, EC 2.1.1.196
  Co-precorrin-6B + S-adenosyl-L-methionine = Co-precorrin-7 + S-adenosyl-L-homocysteine + CO2 [RHEA:36067]
  Evidence for the pathway: by sequence model

Sub-pathway: adenosylcobalamin from cob(II)yrinate a,c-diamide
Step 7 of 7: Adenosylcobinamide-GDP ribazoletransferase, gene cobS (M1627_2212), UniProt C3N0R7, EC 2.7.8.26
  alpha-ribazole + adenosylcob(III)inamide-GDP = adenosylcob(III)alamin + GMP + H(+) [RHEA:16049]
  alpha-ribazole 5'-phosphate + adenosylcob(III)inamide-GDP = adenosylcob(III)alamin 5'-phosphate + GMP + H(+) [RHEA:23560]
  Cofactors: Mg(2+)
  Location: Cell membrane; Multi-pass membrane protein
  Function: Joins adenosylcobinamide-GDP and alpha-ribazole to generate adenosylcobalamin (Ado-cobalamin). Also synthesizes adenosylcobalamin 5'-phosphate from adenosylcobinamide-GDP and alpha-ribazole 5'-phosphate.
  Evidence for the pathway: by sequence model

Pathway: adenosylcobalamin biosynthesis (cofactor biosynthesis) in Saccharolobus islandicus (strain M.16.27) (Sulfolobus islandicus).
